Tritolyl Phosphates
Homo sapiens, Comparative Toxicogenomics Database, MeSH D014317

Tritolyl Phosphates results in increased expression of mRNA:
- FASN, NR1I2, PPARG, SCARB1, SCD (PMID 34225124)

Tritolyl Phosphates results in decreased activity of protein:
- AR, NR3C1 (PMID 24051214)
- KCNA3, KCNH2 (PMID 21362439)

Tritolyl Phosphates results in increased activity of protein:
- ESR1, NR1I2 (PMID 24051214)

Tritolyl Phosphates results in decreased expression of mRNA:
- CPT1A (PMID 34225124)

Tritolyl Phosphates affects the localization of protein:
- NR1I2 (PMID 34225124)

Tritolyl Phosphates binds to protein:
- RXRA (PMID 29410257)

Tritolyl Phosphates binds to gene:
- TP53 (PMID 25510514)

Interactions in context:
- Tritolyl Phosphates binds to and results in decreased activity of AR protein (PMID 23398518)
- naringenin inhibits the reaction [[Tritolyl Phosphates co-treated with NADP] results in decreased activity of BCHE protein] (PMID 23085349)
- [Tritolyl Phosphates results in decreased activity of KCNA3 protein] which results in decreased import of Thallium (PMID 21362439)
- [Tritolyl Phosphates results in decreased activity of KCNH2 protein] which results in decreased import of Thallium (PMID 21362439)
- Tritolyl Phosphates binds to and results in decreased activity of PGR protein (PMID 23398518)
- Tritolyl Phosphates binds to and results in increased activity of PPARG protein (PMID 29410257)

Effects on cell and tissue processes:
- Tritolyl Phosphates results in decreased cell migration, in Neural Crest, Cells, Cultured (PMID 33969458)
- [Tritolyl Phosphates results in decreased DNA biosynthetic process] which results in decreased cell population proliferation, in Fetus, Neural Stem Cells, Cells, Cultured (PMID 33969458)
- Tritolyl Phosphates results in decreased cellular metabolic process, in Neural Crest, Cells, Cultured (PMID 33969458)
- Tritolyl Phosphates results in decreased DNA biosynthetic process, in Fetus, Neural Stem Cells, Cells, Cultured (PMID 33969458)
- Tritolyl Phosphates affects fatty acid metabolic process, in Hep G2 Cells (PMID 34225124)
- [Tritolyl Phosphates affects fatty acid metabolic process] which results in decreased abundance of Fatty Acids, Monounsaturated, in Hep G2 Cells (PMID 34225124)
- [Tritolyl Phosphates affects fatty acid metabolic process] which results in decreased abundance of Fatty Acids, Unsaturated, in Hep G2 Cells (PMID 34225124)
- [Tritolyl Phosphates affects fatty acid metabolic process] which results in increased abundance of Fatty Acids, in Hep G2 Cells (PMID 34225124)
- Tritolyl Phosphates results in increased lipid droplet formation, in Granulosa Cells, Cell Line, Tumor, Lipid Droplets (PMID 35135005)
- Tritolyl Phosphates results in increased lipid droplet formation, in Hep G2 Cells (PMID 34225124, 39778647)
- Tritolyl Phosphates results in decreased lysosome organization, in Granulosa Cells, Cell Line, Tumor, Lysosomes (PMID 35135005)
- Tritolyl Phosphates results in decreased oligodendrocyte differentiation, in Fetus, Neural Stem Cells, Cells, Cultured (PMID 33969458)
- [Tritolyl Phosphates results in increased positive regulation of reactive oxygen species biosynthetic process] which results in increased abundance of Reactive Oxygen Species, in Granulosa Cells, Cell Line, Tumor (PMID 35135005)
- NR1I2 protein affects the reaction [[Tritolyl Phosphates affects triglyceride metabolic process] which results in increased abundance of Triglycerides], in Hep G2 Cells, Intracellular Space (PMID 34225124)
- Tritolyl Phosphates affects triglyceride metabolic process, in Hep G2 Cells, Intracellular Space (PMID 34225124)
- [Tritolyl Phosphates affects triglyceride metabolic process] which results in increased abundance of Triglycerides, in Hep G2 Cells, Intracellular Space (PMID 34225124)
